ZDB-PUB-171025-5
Organism: Danio rerio
Type: Gene Ontology causal activity model
Gene products: elavl4, gap43, smn1

Activities in causal order:
1. RNA binding, enabled by elavl4 [author statement supported by traceable reference: PMID 29061699]
   input: gap43 [PMID 29061699]
   occurs in: axon [PMID 29061699]
   directly positively regulates (+) step 2 (gap43 activity) [mutant phenotype: PMID 29061699]
2. activity of gap43 [author statement supported by traceable reference: PMID 29061699]
   is causally upstream of or within step 3 (axonogenesis) [author statement supported by traceable reference: PMID 29061699]
3. axonogenesis
   occurs in: motor neuron [PMID 29061699]
4. activity of elavl4 [mutant phenotype: PMID 29061699]
   is causally upstream of or within step 5 (axonogenesis) [genetic interaction, mutant phenotype: PMID 29061699]
5. axonogenesis
   occurs in: motor neuron [PMID 29061699]
6. activity of smn1 [mutant phenotype: PMID 29061699]
   is causally upstream of or within step 7 (axonogenesis) [mutant phenotype, physical interaction: PMID 29061699]
7. axonogenesis
   occurs in: motor neuron [PMID 29061699]